DSC2 (Homo sapiens): relations recorded in Comparative Toxicogenomics Database
This database curates links between chemicals and genes. Its gene-to-gene pairs are inferred by rule, often only because both genes are linked to the same chemical, so the cited papers may not show a direct effect.

DSC2 has its expression controlled by EGF [PMID 24758408]; NOG [PMID 27188386].
DSC2 is affected by 17beta-estradiol [PMID 24758408, 32145629, 33047385]; 2,3,7,8-tetrachlorodibenzodioxine [PMID 23152189]; 3-Nitrobenzanthrone [PMID 34036453]; Arsenic [PMID 32525701, 33047385]; Copper [PMID 20971185]; Gold [PMID 29705079]; Lactic Acid [PMID 30851411]; O-methyleugenol [PMID 32234424]; S-(1,2-dichlorovinyl)-L-cysteine [PMID 35811015]; Selenium [PMID 19244175]; Vitamin E [PMID 19244175]; all-trans-retinoic acid [PMID 16236135, 16604517, 16788091, 20488242, 21934132]; benzo[a]pyrene [PMID 27901495, 31255691]; bis(2-chloroethyl) sulfide [PMID 15674844, 25102026]; bisphenol A [PMID 31601247]; caffeine [PMID 35688186]; calcitriol [PMID 21592394, 26485663]; chromium atom [PMID 21437242]; cisplatin [PMID 27392435, 30871063]; coumestrol [PMID 19167446]; cyclosporin A [PMID 27989131]; cytarabine [PMID 21198554]; dibenzo[a,l]pyrene [PMID 31255691]; disodium selenite [PMID 18175754]; dorsomorphin [PMID 27188386].
DSC2 is affected by doxorubicin [PMID 29803840]; folic acid [PMID 21867686]; isotretinoin [PMID 20436886]; lipopolysaccharide [PMID 35811015]; methylmercury chloride [PMID 27188386]; nickel atom [PMID 25583101]; panobinostat [PMID 26272509, 27188386]; perfluorooctane-1-sulfonic acid [PMID 32790152]; perfluorooctanoic acid [PMID 32790152]; phenylmercury acetate [PMID 26272509, 27188386]; potassium chromate [PMID 22714537]; quercetin [PMID 21632981]; silicon dioxide [PMID 25895662]; sodium arsenite [PMID 22714537, 36209798]; sunitinib [PMID 31533062]; testosterone [PMID 21592394]; trichostatin A [PMID 24935251, 26272509, 27188386]; triclosan [PMID 30510588]; urethane [PMID 28818685]; valproic acid [PMID 17963808, 23179753, 24383497, 25979313, 26272509, 27188386 and 1 more]; vorinostat [PMID 26272509, 27188386].